tetracarboxylic acid
====================

SwissLipids class SLM:000782292.
Parent class: Fatty acyls and derivatives
Formula: C4H4O8R
ChEBI: CHEBI:35742
Lipid structures in the class: 2